XXFG xyloglucan oligosaccharide (cpd23865) in ModelSEED biochemistry

formula C51H86O42, charge 0, mass 1370.0; SMILES C[C@H]1O[C@@H](O[C@H]2[C@H](O[C@H]3[C@@H](OC[C@H]4O[C@@H](O[C@H]5[C@H](O)[C@@H](O)C(O)O[C@@H]5CO)[C@H](O)[C@@H](O)[C@@H]4O[C@@H]4O[C@H](CO[C@H]5OC[C@@H](O)[C@H](O)[C@H]5O)[C@@H](O[C@@H]5O[C@H](CO[C@H]6OC[C@@H](O)[C@H](O)[C@H]6O)[C@@H](O)[C@H](O)[C@H]5O)[C@H](O)[C@H]4O)OC[C@@H](O)[C@@H]3O)O[C@H](CO)[C@H](O)[C@@H]2O)[C@H](O)[C@@H](O)[C@H]1O; InChIKey IKYMUPZUAJOZHC-BDLKIKCSSA-N

MetaCyc CPD-13418

Formed in:
- H2O [inside] + ATP [inside] + XXFG xyloglucan oligosaccharide [outside] => ADP [inside] + Phosphate [inside] + H+ [inside] + XXFG xyloglucan oligosaccharide [inside] (rxn18527, EC 3.6.3.18)
- H2O + Xyloglucan <=> XLXG xyloglucan oligosaccharide + XLFG xyloglucan oligosaccharide + XXFG xyloglucan oligosaccharide (rxn43726, EC 3.2.1.151)
Consumed in:
- H2O + XXFG xyloglucan oligosaccharide <=> L-Fucose + XXLG xyloglucan oligosaccharide (rxn45296)